A KEGG ortholog group

Functional classification:
  KEGG Orthology (KO) > Brite Hierarchies > Protein families: metabolism > Peptidases and inhibitors
  Peptidases and inhibitors > Metallo peptidases > Family M82

The ortholog described above: protease PrsW
KEGG ortholog K24131
Symbol: prsW
EC: 3.4.-.-

Genes in model organisms:
  Bacillus subtilis subsp. subtilis 168: prsW

Cross-references:
  COG: COG2339
  TC: 9.B.217.1

References:
  Heinrich J and Wiegert T. YpdC determines site-1 degradation in regulated intramembrane proteolysis of the RsiW anti-sigma factor of Bacillus subtilis. Mol Microbiol 62:566-79 (2006) PMID:17020587
